Pathway: N(7)-methylguanine-tRNA biosynthesis
Organism: Hyphomonas neptunium (strain ATCC 15444)

Class: tRNA modification

Member: tRNA (guanine-N(7)-)-methyltransferase, gene trmB (HNE_0109), UniProt Q0C600, EC 2.1.1.33
  guanosine(46) in tRNA + S-adenosyl-L-methionine = N(7)-methylguanosine(46) in tRNA + S-adenosyl-L-homocysteine [RHEA:42708]
  Function: Catalyzes the formation of N(7)-methylguanine at position 46 (m7G46) in tRNA.
  Evidence for the pathway: by sequence model
